MNXR103902: Leukotriene-B4 20-Monooxygenase

Reaction: 20-OH-10,11-dihydro-leukotriene B4 + NADP(+) + H2O = 6,7-dihydro-12-epi-LTB4 + O2 + NADPH
Mass and charge balanced.

The same reaction in each source database:
- BiGG RE3434C (Leukotriene-B4 20-Monooxygenase): H2O H2O + Nicotinamide adenine dinucleotide phosphate + 20-OH-10,11-dihydro-leukotriene B4 = H+ + Nicotinamide adenine dinucleotide phosphate - reduced + O2 O2 + 10,11-dihydro-12-epi-leukotriene B4
- BiGG RE3434R (RE3434): H2O H2O + Nicotinamide adenine dinucleotide phosphate + 20-OH-10,11-dihydro-leukotriene B4 = H+ + Nicotinamide adenine dinucleotide phosphate - reduced + O2 O2 + 10,11-dihydro-12-epi-leukotriene B4
